A biochemical reaction

## Equation
L-Proline + 2-Oxoglutarate + Oxygen <=> cis-4-Hydroxy-L-proline + Succinate + CO2

## Compounds
  Oxygen (C00007, O2)
  CO2 (C00011, CO2)
  2-Oxoglutarate (C00026, C5H6O5)
  Succinate (C00042, C4H6O4)
  L-Proline (C00148, C5H9NO2)
  cis-4-Hydroxy-L-proline (C01015, C5H9NO3)

## Substrate-product pairs
  L-Proline / cis-4-Hydroxy-L-proline (RC00478)

This reaction is L-proline,2-oxoglutarate:oxygen oxidoreductase (cis-4-hydroxylating).
KEGG reaction R11594

## Enzymes
  L-proline cis-4-hydroxylase (EC 1.14.11.56)
